Candidate Homo sapiens genes, from OCR of the figure and alias matching: TPI1, PDC, HK2, HK1

Caption: Gene ontology functional classification and enriched KEGG pathways of DEGs in WT and ∆BbHog1 strains under osmotic stress treatment. GO classification of DEGs in ∆BbHog1 as compared to the WT parent under 30 min (A) or 12 h (B) osmotic stress when normalized to non-stress conditions. Up/Down in gray box indicates relative upregulation/downregulation in ∆BbHog1 relative to WT under sorbitol stress, both normalized to non-stress treatment, and C-E indicates the relative expression of DEGs in the MAPK signaling pathway (gene tagged as yeast homolog). (C) Ketone body metabolism (D) and glycolysis pathway (E) under acute osmotic stress. (F,G) refers DEGs in the glycolysis pathway and the chitosan biosynthesis pathway under 12 h sorbitol stress, respectively. In (C–G), two rectangles beside the gene ID of DEGs refer to upregulation (red), no change (black), or downregulation (green) in WT and ∆BbHog1 as compared to strains under non-stress conditions. Gene IDs are indicated in red with the omission of the “BBA_” prefix. Pathways were reconstructed according to the KEGG pathway database and YeastPathways. (H) fluorometric glycolysis stress assessment of WT and ∆BbHog1 strains treated with transient osmotic stress. ECAR refers to the extracellular acidification rate, 2-DG refers to 2-Deoxy glucose as a competitive hexokinase inhibitor, and ER refers to the efficiency of glycolysis. * p < 0.05; ns for non-significance
Paper: MAPK Pathways Coordinate Stress Adaptation by Mobilizing Specialized Gene Modules in Entomopathogenic Fungus Beauveria bassiana. Shuaishuai Huang, et al. J Fungi (Basel). 2025 Dec;11(12). PMC12734328, F6
Pathway figure: Gene ontology functional classification and enriched KEGG pathways of DEGs in WT and ∆BbHog1 strains under osmotic stress treatment
